MNXR163276: reaction in the MetaNetX namespace

Reaction: uracil [side 1] + xanthine [side 1] = uracil [side 2] + xanthine [side 2]
Mass and charge balanced. Transport between compartments.
Compounds:
- uracil (MNXM1368456; chebi:17568), C4H4N2O2, charge 0, SMILES O=C1C=CNC(=O)N1
- xanthine (MNXM174; chebi:17712), C5H4N4O2, charge 0, SMILES O=C1NC(=O)C2=C(NC=N2)N1

The same reaction in each source database:
- BiGG XANt3: Uracil [cytosol] + Xanthine [cytosol] = Uracil [extracellular] + Xanthine [extracellular]
